CTS2 (SGD:S000002779)
Organism: Saccharomyces cerevisiae S288C
Type: Gene Ontology causal activity model

Annotated activities:
- CTS2 acts in sporulation resulting in formation of a cellular spore [genetic interaction: PMID 18809304]
Other statements:
- CTS2 (located in cytoplasm) [high throughput direct assay: PMID 14562095]